The TseL Toxin (TseL) Family (TC 1.C.132)
=========================================

Transporter Classification Database family. Class 1: Channels/Pores; subclass 1.C: Pore-Forming Toxins (Proteins and Peptides). Superfamily: Lipase/Toxin Superfamily. 7 transport systems.

1.C.132.1.1  The TseL toxin of 641 aas and 1 or 2 central TMSs. See family description for properties.
Example: TseL of Vibrio cholerae
Protein: tseL (Q9KS43) - Toxin TseL - Vibrio cholerae serotype O1 (strain ATCC 39315 / El Tor Inaba N16961) - 2 TMS - Secreted

1.C.132.1.2  Uncharacterized protein, probably a lipase, of 775 aas and from 0 to 4 possible TMSs.
Example: UP of Spirodela intermedia
Protein: CAA2615643.1 - unnamed protein product - Spirodela intermedia

1.C.132.1.3  Uncharacterized protein, probable lipase, of 340 aas and 3 probable TMSs, one in the middle and two near the C-terminus of the protein.
Example: UP of Momordica charantia (bitter melon)
Protein: XP_022135582.1 - uncharacterized protein LOC111007494 - Momordica charantia - 2 TMS

1.C.132.1.4  Uncharacterized protein of 275 aas and possibly 2 TMSs.
Example: UP of Paramecium sonneborni
Protein: CAD8103892.1 - unnamed protein product - Paramecium sonneborni

1.C.132.1.5  Lipase domain protein, putative of 1867 aas and ~ 12 TMSs.
Example: Lipase of Leishmania panamensis
Protein: XP_010700739.1 - lipase domain protein, putative - Leishmania panamensis - 9 TMS

1.C.132.1.6  Triacylglycerol lipase OBL1-like of 482 aas and ~ 7 TMSs in a 2 + 2 + 3 TMS arrangement.
Example: Lipase of Hibiscus syriacus
Protein: XP_039042682.1 - triacylglycerol lipase OBL1-like - Hibiscus syriacus - 4 TMS

1.C.132.1.7  Lipase family protein of 371 aas and one N-terminal TMS, with a second possible central TMS.
Example: Lipase of Crateriforma spongiae
Substrates: lipid
Protein: WP_168566867.1 - lipase family protein - Crateriforma spongiae